Relations of Homo sapiens BNIP1 in Comparative Toxicogenomics Database, through Pathway Commons
Gene-to-gene relations here were derived automatically, often by joining two papers through a shared chemical. They need not mean that one gene acts on the other.

BNIP1 is affected by 1,1,1-Trichloro-2-(o-chlorophenyl)-2-(p-chlorophenyl)ethane [PMID 19371625]; 2,2',4,4'-Tetrabromodiphenyl ether [PMID 19095052]; 5-fluorouracil [PMID 33770205]; CGP 52608 [PMID 28238834]; Lactic Acid [PMID 30851411]; N(alpha)-methyl-L-tryptophan [PMID 31054353]; Resveratrol [PMID 19371625]; antimycin A [PMID 33770205]; bisphenol A [PMID 19371625, 25181051, 29275510, 30816183, 32528016, 34947998]; cadmium dichloride [PMID 33770205]; camptothecin [PMID 33770205]; cisplatin [PMID 27392435]; cobalt dichloride [PMID 19376846]; cyclosporin A [PMID 20106945, 25562108]; cylindrospermopsin [PMID 24921660]; deoxynivalenol [PMID 22846391, 35307453]; genistein [PMID 19371625]; leflunomide [PMID 28988120]; methyl methanesulfonate [PMID 23649840]; paracetamol [PMID 29067470]; paraquat [PMID 18836921]; tunicamycin [PMID 22378314]; valproic acid [PMID 25979313]; vorinostat [PMID 33770205]; zearalenone [PMID 19371625].
BNIP1 is in a complex with RORA.